Reaction catalysed:
- S-inosyl-L-homocysteine + H2O = L-homocysteine + inosine
Rhea reactions: S-inosyl-L-homocysteine + H2O = L-homocysteine + inosine (RHEA:59828)
Cofactors recorded on its proteins: NAD(+) (6)
Pathways recorded on its proteins:
- Amino-acid biosynthesis; S-adenosyl-L-methionine biosynthesis (6)

Swiss-Prot proteins (6 in 6 organisms):
- Methanocaldococcus jannaschii (strain ATCC 43067 / DSM 2661 / JAL-1 / JCM 10045 / NBRC 100440) (Methanococcus jannaschii): MJ1388 (Q58783)
- Methanococcus maripaludis (strain DSM 14266 / JCM 13030 / NBRC 101832 / S2 / LL): ahcY (Q6LYR8)
- Methanopyrus kandleri (strain AV19 / DSM 6324 / JCM 9639 / NBRC 100938): MK0368 (P58855)
- Methanosarcina acetivorans (strain ATCC 35395 / DSM 2834 / JCM 12185 / C2A): ahcY2 (Q8TRA5)
- Methanosarcina mazei (strain ATCC BAA-159 / DSM 3647 / Goe1 / Go1 / JCM 11833 / OCM 88) (Methanosarcina frisia): MM_2278 (Q8PUQ4)
- Methanothermobacter thermautotrophicus (strain ATCC 29096 / DSM 1053 / JCM 10044 / NBRC 100330 / Delta H) (Methanobacterium thermoautotrophicum): MTH_1636 (O27673)

This is EC 3.13.1.9, S-inosyl-L-homocysteine hydrolase.
Class: Hydrolases (EC 3.-.-.-) > Acting on carbon-sulfur bonds (EC 3.13.-.-) > Acting on carbon-sulfur bonds (EC 3.13.1.-)
Comments:
- The enzyme, characterized from the methanogenic archaeon Methanocaldococcus jannaschii, binds an NAD(+) cofactor.
- It participates in an alternative pathway for the regeneration of S-adenosyl-L-methionine from S-adenosyl-L-homocysteine that involves the deamination of the latter to S-inosyl-L-homocysteine.
